# PRDM13
Organism: Homo sapiens
Identifier: Q9H4Q3
Protein name: PR domain zinc finger protein 13

Regulation collected from pathway and interaction resources:
- NKX2-1 (Homeobox protein Nkx-2.1) induces transcription of PRDM13 [Pavlidis2021; PMID 25546159]

Intercellular roles and location: intracellular